Slc29a2 (MGI:MGI:1345278)
Organism: Mus musculus
Type: Gene Ontology causal activity model

Annotated activities:
- Slc29a2 acts causally upstream of or within nucleoside transport [direct assay: PMID 11085929]
- Slc29a2 has nucleoside transmembrane transporter activity [direct assay: PMID 11085929]
Other statements:
- Slc29a2 (located in plasma membrane) [sequence similarity: PMID 11085929]